hypothetical protein (PA0541)

Organism: Pseudomonas aeruginosa PAO1
Location: Periplasmic
General function: electron transport chain
Specific function: iron ion binding, electron carrier activity, heme binding

Gene Ontology
Component: periplasmic space
Function: iron ion binding; electron carrier activity; heme binding
Process: electron transport chain